Gefitinib
Mus musculus, Comparative Toxicogenomics Database, MeSH D000077156

Gefitinib results in decreased expression of protein:
- Acta2, Col1a1 (PMID 33248157)

Gefitinib results in increased expression of protein modified form:
- Casp3, Parp1 (PMID 33248157)

Gefitinib results in increased expression of mRNA:
- Ccl2 (PMID 33248157)

Gefitinib results in increased secretion of protein:
- Ccl2 (PMID 33248157)

Gefitinib results in increased expression of protein:
- Cdh1 (PMID 33248157)

Gefitinib results in increased phosphorylation of protein:
- Cdk1 (PMID 33548356)

Interactions in context:
- [Gefitinib co-treated with CCL2 protein] results in increased expression of ACTA2 protein (PMID 33248157)
- [Gefitinib results in increased secretion of CCL2 protein] which results in increased expression of ACTA2 protein (PMID 33248157)
- Gefitinib inhibits the reaction [Cadmium Chloride results in increased phosphorylation of AKT1 protein] (PMID 23948867)
- Gefitinib inhibits the reaction [Folic Acid results in increased phosphorylation of AKT1 protein] (PMID 23255615)
- Gefitinib promotes the reaction [Urethane results in increased phosphorylation of AKT1 protein] (PMID 38521369)
- Methionine inhibits the reaction [Gefitinib promotes the reaction [Urethane results in increased phosphorylation of AKT1 protein]] (PMID 38521369)
- [Gefitinib results in increased secretion of CCL2 protein] inhibits the reaction [Gefitinib results in increased expression of CASP3 protein modified form] (PMID 33248157)
- cucurbitacin B inhibits the reaction [Gefitinib results in increased expression of CCL2 mRNA] (PMID 33248157)
- [Gefitinib co-treated with CCL2 protein] results in increased expression of COL1A1 protein (PMID 33248157)
- [Gefitinib results in increased secretion of CCL2 protein] inhibits the reaction [Gefitinib results in increased expression of PARP1 protein modified form] (PMID 33248157)
- [Gefitinib results in increased secretion of CCL2 protein] which results in decreased expression of CDH1 protein (PMID 33248157)
- [Gefitinib results in increased secretion of CCL2 protein] which results in increased expression of COL1A1 protein (PMID 33248157)
- [Gefitinib results in increased secretion of CCL2 protein] which results in increased expression of FN1 protein (PMID 33248157)
- [Gefitinib results in increased secretion of CCL2 protein] which results in increased expression of VIM protein (PMID 33248157)
- Gefitinib results in decreased expression of and affects the localization of CCNB1 protein (PMID 33548356)
- Gefitinib inhibits the reaction [Cadmium Chloride results in increased expression of CCND1 mRNA] (PMID 23948867)
- Gefitinib inhibits the reaction [Cadmium Chloride results in increased expression of CCND1 protein] (PMID 23948867)
- [Gefitinib co-treated with naphthalene] affects the expression of CLDN2 mRNA (PMID 20935109)
- [Gefitinib co-treated with naphthalene] affects the expression of EAR6 mRNA (PMID 20935109)
- Gefitinib inhibits the reaction [TGFA protein results in decreased expression of EDNRB mRNA] (PMID 18424623)
- Gefitinib inhibits the reaction [EGF protein results in increased phosphorylation of EGFR protein] (PMID 15841081)
- Gefitinib inhibits the reaction [Cadmium Chloride results in increased phosphorylation of EGFR protein] (PMID 23948867)
- Gefitinib inhibits the reaction [Folic Acid results in increased phosphorylation of EGFR protein] (PMID 23255615)
- Gefitinib promotes the reaction [Urethane results in increased phosphorylation of EGFR protein] (PMID 38521369)
- [Gefitinib results in decreased activity of EGFR protein] which results in increased susceptibility to naphthalene (PMID 20935109)
- Gefitinib results in decreased phosphorylation of and results in decreased activity of EGFR protein (PMID 20935109)
- Methionine inhibits the reaction [Gefitinib promotes the reaction [Urethane results in increased phosphorylation of EGFR protein]] (PMID 38521369)
- Gefitinib inhibits the reaction [TGFA protein results in decreased expression of FOXF1 mRNA] (PMID 18424623)
- [Gefitinib co-treated with naphthalene] affects the expression of GNMT mRNA (PMID 20935109)
- Gefitinib promotes the reaction [Folic Acid results in increased expression of HAVCR1 protein] (PMID 23255615)
- [Buthionine Sulfoximine co-treated with Gefitinib] results in increased expression of HMOX1 mRNA (PMID 32741899)
- Gefitinib inhibits the reaction [Cadmium Chloride results in increased expression of IL1B mRNA] (PMID 23948867)
- Gefitinib inhibits the reaction [Cadmium Chloride results in increased expression of IL1B protein] (PMID 23948867)
- Gefitinib inhibits the reaction [TNF protein results in increased expression of ITGAV mRNA] (PMID 15841081)
- Gefitinib inhibits the reaction [TGFA protein results in decreased expression of KDR mRNA] (PMID 18424623)
- Gefitinib promotes the reaction [Folic Acid results in increased expression of LCN2 protein] (PMID 23255615)
- [Gefitinib co-treated with naphthalene] affects the expression of LGALS9 mRNA (PMID 20935109)
- Gefitinib promotes the reaction [Urethane results in increased phosphorylation of MAPK1 protein] (PMID 38521369)
- Methionine inhibits the reaction [Gefitinib promotes the reaction [Urethane results in increased phosphorylation of MAPK1 protein]] (PMID 38521369)
- Gefitinib promotes the reaction [Urethane results in increased phosphorylation of MAPK3 protein] (PMID 38521369)
- Methionine inhibits the reaction [Gefitinib promotes the reaction [Urethane results in increased phosphorylation of MAPK3 protein]] (PMID 38521369)
- Gefitinib inhibits the reaction [TGFA protein results in increased expression of MDK mRNA] (PMID 18424623)
- Gefitinib inhibits the reaction [TNF protein results in increased expression of MMP9 mRNA] (PMID 15841081)
- [Buthionine Sulfoximine co-treated with Gefitinib] results in increased expression of MT2 mRNA (PMID 32741899)
- [Gefitinib co-treated with naphthalene] affects the expression of MUG1 mRNA (PMID 20935109)
- [Gefitinib co-treated with naphthalene] affects the expression of NDUFAF4 mRNA (PMID 20935109)
- [Gefitinib co-treated with naphthalene] affects the expression of OR52S19 mRNA (PMID 20935109)
- Gefitinib inhibits the reaction [Folic Acid results in increased expression of PCNA protein] (PMID 23255615)
- Gefitinib inhibits the reaction [TGFA protein results in decreased expression of PECAM1 mRNA] (PMID 18424623)
- Gefitinib inhibits the reaction [Cadmium Chloride results in increased expression of PTGS2 protein] (PMID 23948867)
- [Gefitinib co-treated with naphthalene] affects the expression of S100A6 mRNA (PMID 20935109)
- [Gefitinib co-treated with naphthalene] affects the expression of S100A8 mRNA (PMID 20935109)
- [Gefitinib co-treated with naphthalene] affects the expression of S100A8 protein (PMID 20935109)
- Gefitinib inhibits the reaction [TGFA protein results in increased expression of SERPINF1 mRNA] (PMID 18424623)
- [Gefitinib co-treated with naphthalene] affects the expression of SLC10A3 mRNA (PMID 20935109)
- Gefitinib inhibits the reaction [Cadmium Chloride results in increased expression of STAT3 mRNA] (PMID 23948867)
- Gefitinib inhibits the reaction [Cadmium Chloride results in increased phosphorylation of STAT3 protein] (PMID 23948867)
- [Gefitinib co-treated with naphthalene] affects the expression of STFA3 mRNA (PMID 20935109)
- [Gefitinib co-treated with naphthalene] affects the expression of SYNPO mRNA (PMID 20935109)
- Gefitinib inhibits the reaction [TGFA protein results in decreased expression of TEK mRNA] (PMID 18424623)
- Gefitinib inhibits the reaction [TGFA protein results in decreased expression of VEGFA mRNA] (PMID 18424623)
- Gefitinib inhibits the reaction [Cadmium Chloride results in increased expression of TNF mRNA] (PMID 23948867)
- Gefitinib inhibits the reaction [Cadmium Chloride results in increased expression of TNF protein] (PMID 23948867)
- [Gefitinib co-treated with naphthalene] affects the expression of TRIM23 mRNA (PMID 20935109)
- [Gefitinib co-treated with naphthalene] affects the expression of TSC22D1 mRNA (PMID 20935109)
- Gefitinib inhibits the reaction [Folic Acid results in increased expression of VIM protein] (PMID 23255615)
- [Gefitinib co-treated with naphthalene] affects the expression of ZC3H3 mRNA (PMID 20935109)
- [Gefitinib co-treated with naphthalene] affects the expression of ZFP35 mRNA (PMID 20935109)

Effects on cell and tissue processes:
- Gefitinib promotes the reaction [Folic Acid results in increased apoptotic process], in Kidney Tubules (PMID 23255615)
- Gefitinib results in increased apoptotic process, in Liver, Cell Line, Tumor (PMID 15841081)
- Gefitinib results in increased apoptotic process, in Oocytes (PMID 33548356)
- Gefitinib inhibits the reaction [Folic Acid results in increased cell population proliferation], in Kidney Tubules (PMID 23255615)
- Gefitinib affects chromosome localization, in Oocytes (PMID 33548356)
- [Gefitinib affects meiotic spindle organization] which affects chromosome localization, in Oocytes (PMID 33548356)
- Gefitinib promotes the reaction [[Folic Acid affects creatinine metabolic process] which results in increased abundance of Creatinine], in Serum (PMID 23255615)
- Gefitinib promotes the reaction [Urethane results in decreased histone H3-K36 dimethylation], in Lung (PMID 38521369)
- Methionine inhibits the reaction [Gefitinib promotes the reaction [Urethane results in decreased histone H3-K36 dimethylation]], in Lung (PMID 38521369)
- [Buthionine Sulfoximine co-treated with Gefitinib] results in increased lipid oxidation, in Liver, Hepatocytes (PMID 32741899)
- [[Buthionine Sulfoximine co-treated with Gefitinib] results in increased lipid oxidation] which results in increased abundance of Thiobarbituric Acid Reactive Substances, in Liver, Hepatocytes (PMID 32741899)
- Gefitinib inhibits the reaction [EGF protein results in increased MAPK cascade], in Liver, Cell Line, Tumor (PMID 15841081)
- Gefitinib affects meiotic cell cycle process involved in oocyte maturation, in Oocytes (PMID 33548356)
- [Gefitinib affects meiotic cell cycle process involved in oocyte maturation] which results in decreased meiotic prophase I, in Oocytes (PMID 33548356)
- Gefitinib affects meiotic chromosome separation, in Oocytes (PMID 33548356)
- Gefitinib results in decreased meiotic prophase I, in Oocytes (PMID 33548356)
- Gefitinib affects meiotic spindle organization, in Oocytes (PMID 33548356)
- Gefitinib affects mitochondrion localization, in Oocytes, Mitochondria (PMID 33548356)
- [Buthionine Sulfoximine co-treated with Gefitinib] results in increased nuclear fragmentation involved in apoptotic nuclear change, in Liver, Hepatocytes (PMID 32741899)
- [Buthionine Sulfoximine co-treated with Gefitinib] results in increased peptidase activator activity involved in apoptotic process, in Liver, Hepatocytes (PMID 32741899)
- Gefitinib results in increased positive regulation of apoptotic process, in Embryo, Mammalian, Fibroblasts, Cell Line (PMID 33248157)
- [Gefitinib results in increased secretion of CCL2 protein] inhibits the reaction [Gefitinib results in increased positive regulation of apoptotic process], in Embryo, Mammalian, Fibroblasts, Cell Line (PMID 33248157)
- Gefitinib results in increased positive regulation of cell death, in Embryonic Stem Cells, Cells, Cultured (PMID 27015953)
- Gefitinib results in increased positive regulation of cell death, in Neural Stem Cells, Cells, Cultured (PMID 27015953)
- [Gefitinib results in increased secretion of CCL2 protein] which results in increased positive regulation of cell migration, in Alveolar Epithelial Cells, Cell Line, Transformed (PMID 33248157)
- [Gefitinib results in increased secretion of CCL2 protein] which results in increased positive regulation of epithelial to mesenchymal transition, in Alveolar Epithelial Cells, Cell Line, Transformed (PMID 33248157)
- [Buthionine Sulfoximine co-treated with Gefitinib] results in increased positive regulation of oxidative stress-induced cell death, in Liver, Hepatocytes (PMID 32741899)
- Gefitinib results in increased positive regulation of protein localization to nucleus, in Macrophages, Alveolar, Cell Line, Transformed (PMID 33248157)
- [Gefitinib results in increased positive regulation of protein localization to nucleus] which affects the localization of STAT3 protein modified form, in Macrophages, Alveolar, Cell Line, Transformed (PMID 33248157)
- [Buthionine Sulfoximine results in increased positive regulation of response to drug] which results in increased susceptibility to Gefitinib, in Liver (PMID 32741899)
- Gefitinib affects regulation of mitochondrial membrane potential, in Oocytes, Mitochondria (PMID 33548356)
